D3Bwg0562e: innate immunity interactions
Curated in InnateDB. Organism: Mus musculus.

Complex of 3 interactors (physical association). anti bait coimmunoprecipitation, neuroblastoma cell line, PMID 22337885
D3Bwg0562e interacts with Trim67 (physical association). anti tag coimmunoprecipitation, epithelial cell, embryonic kidney cell line, PMID 22337885; affinity chromatography technology, PMID 22337885
Prkcsh interacts with D3Bwg0562e (physical association). anti tag coimmunoprecipitation, epithelial cell, embryonic kidney cell line, PMID 22337885; affinity chromatography technology, PMID 22337885
Trim9 interacts with D3Bwg0562e (physical association). two hybrid, PMID 22337885